ethylene biosynthesis I (plants) (MetaCyc pathway)

3 reactions in ModelSEED biochemistry, ordered through shared intermediates.

1. H2O + ATP + L-Methionine => Phosphate + PPi + S-Adenosyl-L-methionine
  ATP:L-methionine S-adenosyltransferase, rxn00126; EC 2.5.1.6
2. S-Adenosyl-L-methionine <=> H+ + 5-Methylthioadenosine + 1-Aminocyclopropane-1-carboxylate
  S-adenosyl-L-methionine methylthioadenosine-lyase (1-aminocyclopropane-1-carboxylate-forming), rxn00128; EC 4.4.1.14
3. 2 H2O + CO2 + HCN + Ethylene => O2 + L-Ascorbate + H+ + 1-Aminocyclopropane-1-carboxylate
  unnamed reaction, rxn47518; EC 1.14.17.4

Classes: Ethylene Biosynthesis; Plant Hormone Biosynthesis; Hormone Biosynthesis

Contains: S-adenosyl-L-methionine biosynthesis